TP53INP1: pathway-derived functional interactions
Reactome functional interaction network. Organism: Homo sapiens.

- TP53INP1 is functionally linked, without direction, to [same complex, shared input] HIPK2, PIN1, TP53.